Caption: Diagram of the integrated metabolic pathways of the 14 differential metabolites in myocardial infarction discovered from this study. The metabolic pathway integration map contains 11 metabolic pathways of 13 differential metabolites (metabolic pathway of ferulic acid related biological system was not found in the database), including the following 10 modified KEGG maps: “hsa00470 D-Amino acid metabolism”, “hsa00020 Citrate cycle (TCA cycle)”, “hsa00061 Fatty acid biosynthesis”, “hsa00250 Alanine, aspartate, and glutamate metabolism”, “hsa00260 Glycine, serine, and threonine metabolism”, “hsa01100 Metabolic pathways”, “hsa01040 Biosynthesis of unsaturated fatty acids”, “hsa01212 Fatty acid metabolism”, “hsa00564 Glycerophospholipid metabolism”, “hsa00590 Arachidonic acid metabolism” and 1 pathway obtained from the literature review, “Microbial metabolism of tyrosine. (Dots represent metabolites, red is upregulated and blue is downregulated. The line represents the metabolic pathway, the straight line is quoted by KEGG, and the dotted line is quoted by literature review)
Paper: Metabolomics Analysis Identifies Differential Metabolites as Biomarkers for Acute Myocardial Infarction. Jie Zhou, et al. Biomolecules. 2024 May;14(5). PMC11117998, F5
Pathway figure: Integrated metabolic pathways of the 14 differential metabolites in myocardial infarction discovered from this study
